Organism: Homo sapiens
Source: HGNC, mainclass

Members (3):
SLC52A1, SLC52A2, SLC52A3

Category: Solute carrier family 52